methylglyoxal degradation III

Organism: Arabidopsis thaliana
Source: AraCyc PMN 17

Identifier: PWY-5453
Pathway class: Methylglyoxal Detoxification
Linked pathways: (S)-propane-1,2-diol -> transport out of the cell
References: PMID 10597025, 1537826, 9095467, 12583903, 16077126, 16804176, 2644239

Summary:
Supporting evidence for this pathway in Arabidopsis thaliana col: Enzyme(s) that catalyzes one or more of the key reactions in this pathway were predicted in Arabidopsis thaliana col. Summary from MetaCyc: General Background Methylglyoxal is produced in small amounts during glycolysis (via glycerone phosphate), fatty acid metabolism (via acetone), and protein metabolism (via aminoacetone). Methylglyoxal is highly toxic, most likely as a result of its interaction with protein side chains (see [PMID 10597025] for a review). There are several pathways for the detoxification of methylglyoxal, based on different enzymes that are able to convert methylglyoxal to less toxic compounds. These enzymes include glyoxalase enzymes, methylglyoxal reductases, aldose reductases, aldehyde reductases and methylglyoxal dehydrogenases. About This Pathway There are several pathways for the removal of methylglyoxal. In this pathway, methylglyoxal is reduced to acetol by the action of various enymes possessing L-glyceraldehyde 3-phosphate reductase activity. Most of the enzymes that have been characterized with this activity belong to the family of NADPH-dependent aldo-keto reductases (AKRs). For example, the human aldose reductase (EC 1.1.1.21) and aldehyde reductase (EC 1.1.1.2) are both capable of reducing methylglyoxal to acetol [PMID 1537826]. Other mammalian AKRs that were shown to catalyze this reaction include AKR1, AKR1A, AKR1B1, AKR7, AKR7A2 and AKR7A5 [PMID 16919, 10510318, 12123834, 12604212]. Several Escherichia coli enzymes homologous to the mammalian AKRs have also been shown to catalyze the same reaction [PMID 9095467]. Overexpression of the aldo-keto reductase AKR14A1, encoded by the G7558 gene, leads to increased resistance to methylglyoxal [PMID 12583903]. In addition, three other genes (G6967, G7565, and EG11648) were shown to encode proteins with similar activities [PMID 16077126]. All four proteins were purified, and shown to catalyze the reaction in vitro, in the presence of NADPH. A similar enzyme has been identified in cyanobacteria [PMID 16804176]. A variation has been found in the Saccharomycete fungus Cyberlindnera mrakii, in which an NADH-dependent methylglyoxal reductase has been documented. Prolonged incubations of Escherichia coli cell-free extracts with methylglyoxal resulted in conversion of acetol to (S)-propane-1,2-diol [PMID 16077126]. The enzyme proposed to catalyze this reaction is D-aminopropanol dehydrogenase / glycerol dehydrogenase [PMID 6183251, 3920199]. A similar conversion has been observed in other microorganisms, such as Thermoanaerobacterium thermosaccharolyticum. In bacteria (S)-propane-1,2-diol is a dead-end metabolite and exits the cell rapidly [PMID 2644239]. The same reaction has also been observed in mammalian systems, where it is catalyzed by aldose reductase [PMID 1537826]. In mammals (S)-propane-1,2-diol is metabolized in the liver to L-lactate [PMID 1537826].

Reactions in order:
1. H+ + methylglyoxal + NADPH => hydroxyacetone + NADP+ (EC 1.1.1.21; RXN0-4281)
   enzyme: methylglyoxal reductase, encoded by AT1G54870; evidence: PMID 21169366. Note: ChlADR is an aldehyde reductase (ADR) that catalyzes the reduction of the carbonyl groups on saturated and alpha,beta-unsaturated aldehydes with 5 or more carbons in vitro. It is a member of the short-chain dehydrogenase/reductase (SDR) family of proteins [PMID 21169366]. The N-terminal region of this protein directs GFP to the chloroplast where where ChlADR likely helps to maintain the photosynthetic process by detoxifying reactive carbonyls formed during lipid peroxidation [PMID 21169366]. Interestingly, in vitro this protein is also able to reduce cis-3-hexenal, a major plant volatile compound that contributes to green leaf odor, as well as methylglyoxal, an α-dicarbonyl compound that is produced during glycolysis, fatty acid metabolism, and protein metabolism [PMID 21169366]. A second chloroplastic ADR as well as two cytosolic ADRs (SDR2 and SDR1) in Arabidopsis thaliana col with similar enzymatic activity have also been characterized [PMID 21169366].
   enzyme: methylglyoxal reductase, encoded by SDR2 (AT2G24190); evidence: PMID 21169366. Note: CytADR is an aldehyde reductase (ADR) that catalyzes the reduction of the carbonyl groups on saturated and alpha,beta-unsaturated aldehydes with 5 or more carbons in vitro. It is a member of the short-chain dehydrogenase/reductase (SDR) family of proteins [PMID 21169366]. It is believed that this enzyme localizes to the cytosol like the closely-related ADR protein where they likely help to detoxify reactive carbonyls [PMID 21169366]. Interestingly, in vitro this protein is also able to reduce methylglyoxal, an α-dicarbonyl compound that may be produced during glycolysis, fatty acid metabolism, and protein metabolism [PMID 21169366]. Two chloroplastic (AT1G54870 and ChlADR) as well as a second cytosolic ADR in Arabidopsis thaliana with similar enzymatic activity have also been characterized [PMID 21169366].
   enzyme: methylglyoxal reductase, encoded by ChlADR (AT3G04000); evidence: PMID 21169366. Note: ChlADR is an aldehyde reductase (ADR) that catalyzes the reduction of the carbonyl groups on saturated and alpha,beta-unsaturated aldehydes with 5 or more carbons in vitro. It is a member of the short-chain dehydrogenase/reductase (SDR) family of proteins [PMID 21169366]. The N-terminal region of this protein directs GFP to the chloroplast where where ChlADR likely helps to maintain the photosynthetic process by detoxifying reactive carbonyls formed during lipid peroxidation [PMID 21169366]. Interestingly, in vitro this protein is also able to reduce (3Z)-hexenal, a major plant volatile compound that contributes to green leaf odor, as well as methylglyoxal, an α-dicarbonyl compound that is produced during glycolysis, fatty acid metabolism, and protein metabolism [PMID 21169366]. A second chloroplastic ADR as well as two cytosolic ADRs (SDR2 and SDR1) in Arabidopsis thaliana with similar enzymatic activity have also been characterized [PMID 21169366].
   enzyme: methylglyoxal reductase, encoded by AKR4C9 (AT2G37770); located in chloroplast; evidence: PMID 19616008, 21169366. Note: ChlAKR / AKR4C9 is an NADPH-dependent aldo-keto reductase that can act on a wide range of substrates in vitro, including sugars, steroids, and aromatic and aliphatic aldehydes [PMID 19616008]. The enzyme could act both to reduce and oxidize compounds. For example, it reduced several carbonyls (C3, C17. C20) and oxidized hydroxyl group (C17) on ketosteroids [PMID 19616008]. When tested against saturated and unsaturated aldehydes and ketones in a separate study, it only showed activity with aldehydes [PMID 21169366]. Some representative reactions catalyzed by this enzyme in vitro are shown, but, many other substrates have not been depicted. GFP-tagged AKR localizes to the chloroplast where where this enzyme likely helps to maintain the photosynthetic process by detoxifying reactive carbonyls formed during lipid peroxidation [PMID 21169366]. It may cooperate with other enzymes in that organelle, including AOR and the ChlADRs, such as AT1G54870, which share some over-lapping substrates. In general, AKR might have higher efficiency for reducing the aldehyde group of most substrates compared to the ChlADRs [PMID 21169366]. Interestingly, in vitro this protein is also able to reduce methylglyoxal, an α-dicarbonyl compound that may be produced during glycolysis, fatty acid metabolism, and protein metabolism [PMID 21169366]. Transcript levels for this enzyme rise in response to a number of stresses, including osmotic and oxidative stress [PMID 19616008]. To date, the precise enzymatic reaction, or suite of reactions, catalyzed by AKR4C9 in planta have not been determined, but, there is evidence that this enzyme plays a detoxifying role in periods of stress.
   enzyme: aldose reductase, encoded by AT4G13180, AT3G03980
   enzyme: methylglyoxal reductase, encoded by AKR4C8 (AT2G37760); located in cytosol; evidence: PMID 19616008. Note: AKR4C8 is an NADPH-dependent aldo-keto reductase that can act on a wide range of substrates in vitro, including steroids and aromatic and aliphatic aldehydes [PMID 19616008]. AKR4C8 could act both to reduce and oxidize compounds. For example, it reduced several carbonyls (C3, C17) and oxidized a hydroxyl group (C17) on ketosteroids [PMID 19616008]. Some representative reactions catalyzed by this enzyme in vitro are shown, but, several other substrates have not been depicted. Unlike its closely related homolog AKR4C9, this enzyme did not act on sugars, but, interestingly, in vitro AKR4C8 was able to reduce methylglyoxal, an α-dicarbonyl compound that may be produced during glycolysis, fatty acid metabolism, and protein metabolism [PMID 19616008]. Transcript levels for this enzyme rise in response to a number of stresses, including osmotic and oxidative stress [PMID 19616008]. To date, the precise enzymatic reaction, or suite of reactions, catalyzed by AKR4C8 in planta have not been determined, but, there is evidence that this enzyme plays a detoxifying role in periods of stress.
2. hydroxyacetone + NADH + H+ <=> (S)-propane-1,2-diol + NAD+ (RXN-8632)
   no enzyme is linked to this step in the database

Genes (13): AT1G54870, SDR2, AT3G04000, ChlAKR, AT4G13180, AKR4C8, AT3G03980, SDR1, AT5G62420, AT3G05260, AKR4C10, AKR4C11, AT5G18210
